Organism: Mus musculus
Source: TRRUST v2
Content: regulatory links found by sentence-based text mining and checked by hand

Activated targets (2):
- Mc2r (melanocortin 2 receptor): PMID 20650879
- Fshb (follicle stimulating hormone beta): PMID 24739304

Repressed targets (1):
- Sf1 (splicing factor 1): PMID 24451388

Transcription factor: Foxl2 (forkhead box L2)
